hexyl 2,5-dichlorophenylphosphoroamidate
Homo sapiens, Comparative Toxicogenomics Database, MeSH C066606

Interactions in context:
- ALB protein results in decreased susceptibility to hexyl 2,5-dichlorophenylphosphoroamidate (PMID 20211614)
- ALB protein results in decreased susceptibility to [hexyl 2,5-dichlorophenylphosphoroamidate results in decreased activity of BCHE protein] (PMID 20211614)
- ALB protein results in increased hydrolysis of hexyl 2,5-dichlorophenylphosphoroamidate (PMID 20211614)
